Caption: Tetrapyrrole biosynthetic pathways in prokaryotes. An outline of prokaryotic tetrapyrrole biosynthetic pathways is shown with the conserved three-enzymatic-step core path from ALA (5-aminolevulinate) to uroporphyrinogen III boxed in blue. Among prokaryotes, one finds one of two generally nonoverlapping paths to ALA. The synthesis of ALA from glutamyl-tRNA (5-carbon pathway) is most common, with a limited number of bacteria possessing the enzyme AlaS to form ALA from glycine and succinyl-CoA (4-carbon pathway). The 4-carbon pathway to ALA is found only in bacteria that possess the protoporphyrin-dependent pathway branch. Uroporphyrinogen III is the precursor to Ni-containing F430 in methanogens, Co-containing cobalamin, and Fe-containing siroheme and heme d1 as well as coproporphyrinogen, which is the common precursor of Fe-containing protoheme and Mg-containing chlorophylls. Abbreviations: PBG, porphobilinogen; HMB, hydroxymethylbilane; uro'gen III, uroporphyrinogen III.
Paper: Prokaryotic Heme Biosynthesis: Multiple Pathways to a Common Essential Product. Harry A. Dailey, et al. Microbiol Mol Biol Rev. 2017 Mar;81(1):e00048-16. PMC5312243, FIG 1
Pathway figure: Tetrapyrrole biosynthetic pathways in prokaryotes
